Curated chemical-gene interactions, Comparative Toxicogenomics Database
Organism: Sus scrofa

Effects on cell and tissue processes:
- [deoxynivalenol affects regulation of metabolic process] which results in decreased abundance of the compound, in Serum (PMID 35307453)

Compound: 5-Hydroxytryptophan (MeSH D006916)
